Lesiczka2024 - Genome-scale metabolic model of Rickettsia helvetica (BioModels MODEL2404170002): Glycerolipid metabolism
Organism: Rickettsia helvetica
2 reactions.
The model assigns no subsystems; reactions are grouped by the KEGG pathway of their KEGG reaction, so a group may be only a fragment of its pathway.

- Glycerol => 3-Hydroxypropanal + H2O in the cytosol. Glycerol dehydratase (EC 4.2.1.30), no gene assigned.
- 3-Hydroxypropanal + H+ + NADH <=> 1,3-Propanediol + NAD+ in the cytosol. 1,3-propanediol dehydrogenase (EC 1.1.1.202), no gene assigned.